Reaction: Malonic dialdehyde (MNXM1364526) + 12S-HHT (MNXM728292) = prostaglandin H2 (MNXM730289)
Not balanced or not checked.
Compounds:
- Malonic dialdehyde (MNXM1364526; biggM:CE0737), C3H3O2, charge -1, SMILES O=C[CH-]C=O
- 12S-HHT (MNXM728292; biggM:CE1243), C17H26O3, charge 0, SMILES CCCCC=C(O)/C=C/C=C/C/C=C\CCCC(=O)O
- prostaglandin H2 (MNXM730289; chebi:57405), C20H31O5, charge -1, SMILES CCCCC[C@H](O)/C=C/[C@@H]1[C@@H](C/C=C\CCCC(=O)[O-])[C@@H]2C[C@H]1OO2

The same reaction in each source database:
- BiGG: H+ + Malonic dialdehyde + 12S-HHT = Prostaglandin H2
- BiGG: 2 H+ + Malonic dialdehyde + 12S-HHT = Prostaglandin H2

Names: RE1077; Thromboxane-A Synthase

Source identifiers: BiGG RE1077C, BiGG RE1077C_1
MetaNetX MNXR138754
